MNXR172911: trans-aconitate 2-methyltransferase

Reaction: S-adenosyl-L-homocysteine (MNXM1102167) + Unknown (MNXM1104963) = (S)-S-adenosyl-L-methionine (MNXM1363766) + succinate (MNXM25)
Not balanced or not checked.
Compounds:
- S-adenosyl-L-homocysteine (MNXM1102167; chebi:57856), C14H20N6O5S, charge 0, SMILES NC1=NC=NC2=C1N=CN2[C@@H]1O[C@H](CSCC[C@H]([NH3+])C(=O)[O-])[C@@H](O)[C@H]1O
- Unknown (MNXM1104963; sabiorkM:7)
- (S)-S-adenosyl-L-methionine (MNXM1363766; chebi:142094), C15H23N6O5S, charge 1, SMILES C[S@@+](CC[C@H]([NH3+])C(=O)[O-])C[C@H]1O[C@@H](N2C=NC3=C2N=CN=C3N)[C@H](O)[C@@H]1O
- succinate (MNXM25; chebi:30031), C4H4O4, charge -2, SMILES O=C([O-])CCC(=O)[O-]
EC numbers: 2.1.1.144 (trans-aconitate 2-methyltransferase); 2.1.1.145 (trans-aconitate 3-methyltransferase)

The same reaction in each source database:
- SABIO-RK 15138: S-Adenosyl-L-methionine + Succinate = Unknown + S-Adenosyl-L-homocysteine
